# C1z-C5x:C1z-*:C1x+C1y+O1a-C1x+C1y+O5x; C1z-C8y:C1z-*:C1a+C2x+C2y-C1a+C8x+C8y; C5x-C8y:*-*:C2x+C2x+O5x-C8x+C8x+O1a
KEGG reaction class RC02692 (atom-type changes at the reaction centre, the different atoms and the matched atoms)

[Substrate-product pairs]
- 9alpha-Hydroxyandrosta-1,4-diene-3,17-dione / 3-Hydroxy-9,10-secoandrosta-1,3,5(10)-triene-9,17-dione

[Reactions]
- 9alpha-Hydroxyandrosta-1,4-diene-3,17-dione <=> 3-Hydroxy-9,10-secoandrosta-1,3,5(10)-triene-9,17-dione (R09885)

[Pathways]
- Steroid degradation (rn00984)
- Metabolic pathways (rn01100)
- Microbial metabolism in diverse environments (rn01120)
